Plasmalogens and Chronic Inflammatory Diseases
Plasmalogens and Chronic Inflammatory Diseases. José Carlos Bozelli, et al. Front Physiol. 2021;12:730829. PMC8566352, F2

Plasmalogen de novo biosynthesis. On the left panel, a cartoon of a cell with a focus on the organelles where plasmalogen de novo biosynthesis takes place, i.e., peroxisomes and endoplasmic reticulum. On the right panel, the enzymatic reactions of plasmalogen de novo biosynthetic pathway are separated by the organelles where they take place. The reader is referred to the text for the names of the enzymes. Schematic representations were generated using Biorender (©BioRender - biorender.com).

Text mining of the figure suggests these Homo sapiens genes: ACY1, AGPS, FAR1
